RPL37: pathway-derived functional interactions
Reactome functional interaction network. Organism: Homo sapiens.

RPL37 acts on [catalysis, same complex, shared input] EEF1A1.
RPL37 acts on [catalysis] EIF2S1, EIF2S2, EIF2S3.
RPL37 acts on and is acted on by [catalysis, same complex, shared input] FAU, RPL10, RPL10A, RPL11, RPL12, RPL13, RPL13A, RPL14, RPL15, RPL17, RPL18, RPL18A, RPL19, RPL21, RPL22, RPL23, RPL23A, RPL24, RPL26, RPL27, RPL27A, RPL28, RPL29, RPL3, RPL30, RPL31, RPL32, RPL34, RPL35, RPL35A, RPL36, RPL36A, RPL37A, RPL38, RPL39, RPL4, RPL41, RPL5, RPL6, RPL7, RPL7A, RPL8, RPL9, RPLP0, RPLP1, RPLP2, RPS10, RPS11, RPS12, RPS13, RPS14, RPS15, RPS15A, RPS16, RPS17, RPS18, RPS19, RPS2, RPS20, RPS21, RPS23, RPS24, RPS25, RPS26, RPS27, RPS27A, RPS28, RPS29, RPS3, RPS3A, RPS4X, RPS4Y1, RPS5, RPS6, RPS7, RPS8, RPS9, RPSA, UBA52.
RPL37 is acted on by [activation] DNAJC3, GRSF1.
RPL37 is acted on by [catalysis, same complex, shared input] SECISBP2.
RPL37 is acted on by [catalysis] SEC11A, SEC11C, SPCS1, SPCS2, SPCS3.
RPL37 is acted on by [expression control] SMARCA4.
RPL37 is functionally linked, without direction, to [same complex, shared input] CASC3, DDOST, EEFSEC, EIF4A3, EIF4G1, EIF5B, ETF1, GSPT1, GSPT2, IMPACT, MAGOH, MAGOHB, NCBP1, NCBP2, PABPC1, PPP2CA, PPP2R1A, PPP2R2A, RBM8A, RNPS1, RPN1, RPN2, SEC61B, SEC61G, SMG1, SMG5, SMG6, SMG7, SMG8, SMG9, SRP14, SRP19, SRP54, SRP68, SRP72, SRP9, SRPRA, SRPRB, SSR1, SSR2, SSR3, SSR4, TRAM1, UPF1, UPF2, UPF3A, UPF3B.
RPL37 is functionally linked, without direction, to [same complex] EIF2AK4, GCN1.
RPL37 is functionally linked, without direction, to [shared input] DCP1A, EEF2, EIF1AX, PNRC2.